Level of organisation: Cellular
Cell type: eukaryotic cell
Component: object nitric oxide (CHEBI:16480), action decreased
Upstream events: Increase, Reactive oxygen species
Downstream events: Decreased, Long-term potentiation (LTP)

Name: Decreased, Nitric Oxide
Key event 193, AOP-Wiki

Part of:
- Calcium-mediated neuronal ROS production and energy imbalance (AOP 26, as key event)